Regulated entity: IL10
Type: protein
Organism: Homo sapiens
Identifier: P22301
Protein name: Interleukin-10

Curated causal relations that act on it:
- ERK1/2 (protein family: MAPK3, MAPK1) up-regulates the quantity of IL10 (indirect).
  Evidence (PMID 26208884; Mus musculus, bone marrow-derived macrophage): The mitogen activated protein kinases ERK1/2 play an important role in response to toll like receptor (TLR) activation and cytokine production, including IL-10 and IL-12.
- M2_polarization (phenotype) increases the expression of IL10 (indirect).
  Evidence (PMID 22933625): P38 activation contributes to the macrophage phenotype switch in injured muscle, which could elevate production of IL-10 (63), creating positive feedback for the phenotype switch
- M2_polarization (phenotype) up-regulates IL10 (indirect).
  Evidence (PMID 32454942; Homo sapiens, macrophage): Macrophages and microglia show a high plasticity and have been arbitrarily classified into "M1" (proinflammatory) and "M2" (prorepair, anti-inflammatory) phenotypes depending on their activation state, although it is now widely accepted that this classification is hugely oversimplified, particularly for microglia, and only partially reflects the real situation. M2 polarized cells express a variety of anti-inflammatory mediators, such as IL-4, IL-10, and transforming growth factor-β (TGF-β), and contribute to immunoregulation
- ATF1 (Cyclic AMP-dependent transcription factor ATF-1) increases the expression of IL10 by transcriptional regulation (indirect).
  Evidence (PMID 10540320; Homo sapiens): Our data suggest that intracellular cAMP may directly affect expression of the immunoregulatory cytokine IL-10 in monocytic cells via activation of the eukaryotic transcription factors CREB-1 and ATF-1 and their binding to CRE1 and CRE4 in the upstream enhancer of the IL-10 promoter
- CEBPB (CCAAT/enhancer-binding protein beta) increases the expression of IL10 by transcriptional regulation (indirect).
  Evidence (PMID 12493739; Homo sapiens): The C/EBP5 motif, which is located between the TATA-box and the translation start point, is essential for the C/EBP-mediated constitutive and most of the cAMP-stimulated expression as its mutation nearly abolished IL-10 promoter activity. Our results suggest a dominant role of C/EBP transcription factors relative to CREB/ATF in tissue-specific and differentiation-dependent IL-10 transcription
- CREB1 (Cyclic AMP-responsive element-binding protein 1) increases the expression of IL10 by transcriptional regulation (indirect).
  Evidence (PMID 10540320; Homo sapiens): Our data suggest that intracellular cAMP may directly affect expression of the immunoregulatory cytokine IL-10 in monocytic cells via activation of the eukaryotic transcription factors CREB-1 and ATF-1 and their binding to CRE1 and CRE4 in the upstream enhancer of the IL-10 promoter
- FLI1 (Friend leukemia integration 1 transcription factor) up-regulates IL10 by transcriptional regulation (indirect).
  Evidence (PMID 20879862; Homo sapiens, macrophage): In terms of cytokine expression, increased FLI-1 levels specifically enhanced IL-10 expression
- FOXP3 (Forkhead box protein P3) increases the expression of IL10 by transcriptional regulation (indirect).
  Evidence (PMID 24315995; Homo sapiens, T-lymphocyte): FoxP3, a lineage-specification factor, executes its multiple activities mostly through transcriptional regulation of target genes. We identified an interleukin-10 (IL-10)-producing FoxP3(+) T regulatory cell population that contributes to IL-10-dependent type 2 cytokine bias in breast-cancer patients. Although genetic ablation of FOXP3 inhibited IL10 transcription, genome-wide analysis ruled out its role as a transcription factor for IL10
- PPARG (Peroxisome proliferator-activated receptor gamma) increases the expression of IL10 by transcriptional regulation (indirect).
  Evidence (PMID 20553736): Pigment epithelium-derived factor induces interleukin-10 expression in human macrophages by induction of PPAR gamma.
- STAT3 (Signal transducer and activator of transcription 3) up-regulates IL10 by transcriptional regulation (indirect).
  Evidence (PMID 28713870; Homo sapiens): These data argue that, in TH2 cells, STAT3 is required for T cell IL-10 production, which in turn reinforces its own expression
  Evidence (PMID 22378047; Homo sapiens): IL-10 activates STAT3-mediated expression of genes (Il10, Tgfb1, Mrc1) associated with an M2-like phenotype
- TRAF3 (TNF receptor-associated factor 3) increases the expression of IL10 by transcriptional regulation (indirect).
  Evidence (PMID 16306937; Mus musculus): TRAF3 is essential for the induction of type I interferons (IFN) and the anti-inflammatory cytokine interleukin-10 (IL-10), but is dispensable for expression of pro-inflammatory cytokines.
- CRP (C-reactive protein) down-regulates the quantity of IL10 by post transcriptional regulation (indirect).
  Evidence (PMID 16917108; Homo sapiens; Regulation): CRP significantly decreased IL-10 mRNA stability
- IRF5 (Interferon regulatory factor 5) down-regulates IL10 by transcriptional regulation (indirect).
  Evidence (PMID 21240265; Homo sapiens, macrophage): The role of IRF5 in inhibiting the transcription of the gene encoding IL-10 that we have identified here is important given its well- documented immunosuppressive activity.
- IRF5 (Interferon regulatory factor 5) represses the expression of IL10 by transcriptional regulation (indirect).
  Evidence (PMID 22025054; Homo sapiens, macrophage): IRF5 is directly recruited to gene promoters associated with the M1 phenotype (including Il12b), but it represses Il10, probably also by binding to an ISRE in the gene promoter
- TBX21 (T-box transcription factor TBX21) represses the expression of IL10 by transcriptional regulation (indirect).
  Evidence (PMID 20154735; Mus musculus, T-lymphocyte): Similarly, an increase in IL-10 expression was observed in mice deficient for the TH1 cell-specific transcription factor T-bet (also known as TBX21) that were infected with M.tuberculosis, suggesting that T-bet might have a role in the negative regulation of IL-10 expression by TH1 cells
- CRP (C-reactive protein) represses the expression of IL10 by translation regulation (indirect).
  Evidence (PMID 16917108; Homo sapiens, macrophage; Regulation): CRP significantly decreased IL-10 mRNA stability